Organism: Escherichia coli K-12
Cofactors: Phosphate
EC: 2.7.3.9
Copies in the complex: 2

Function:
Involved in transferase activity, transferring phosphorus-containing groups. General (non sugar-specific) component of the phosphoenolpyruvate-dependent sugar phosphotransferase system (sugar PTS). This major carbohydrate active-transport system catalyzes the phosphorylation of incoming sugar substrates concomitantly with their translocation across the cell membrane. Enzyme I transfers the phosphoryl group from phosphoenolpyruvate (PEP) to the phosphoryl carrier protein (HPr).

Enzyme or complex: PtsI - his 189 phosphorylated (Phosphoenolpyruvate-protein phosphotransferase, ptsI, UniProt P08839)